ADP Protects Cardiac Mitochondria under Severe Oxidative Stress
ADP Protects Cardiac Mitochondria under Severe Oxidative Stress. Niina Sokolova, et al. PLoS One. 2013;8(12):e83214. PMC3862761, F5

Under physiological conditions, optimal ADP concentrations in mitochondrial matrix serve effectively to maximize ATP generation while minimizing ROS. ROS production via ETC and annihilation via matrix scavenger systems (gluthatione/thioredoxin) is finely balanced. Under pathological conditions, mitochondrial Ca2+ and ROS increase, stimulate excessive mPTP opening and thus the signaling pathway for injury. These detrimental effects are countered by a concomitant increase in ADP, which allows the mitochondria to endure a larger load of Ca2+ and ROS, maintaining mitochondrial integrity and function when it is most critical. ANTm – ANT in the “m”-conformation; ANTc – ANT in the “c”-conformation; CL - cardiolipin; CypD – cyclophilin D; ETC – electron transport chain; GR – glutathione reductase; GRx – glutathione peroxidase; GSH – reduced glutathione; GSSG – oxidized glutathione; MCCs – mitochondrial calcium channels; MnSOD – manganese superoxide dismutase; mPTP – mitochondrial permeability transition pore; Prx3 – peroxiredoxin 3; ROS – reactive oxygen species, TCA – tricarboxylic acid cycle; Trx2red - reduced thioredoxin 2; Trx2ox – oxidized thioredoxin 2; TrxR2 – thioredoxin reductase 2.
